Pathway figure: Wnt Signaling Prevents the AB Oligomer-Induced Mitochondrial Permeability Transition Pore Opening Preserving Mitochondrial Structure in Hippocampal Neurons
Paper: Wnt Signaling Prevents the Aβ Oligomer-Induced Mitochondrial Permeability Transition Pore Opening Preserving Mitochondrial Structure in Hippocampal Neurons. Macarena S. Arrázola, et al. PLoS One. 2017;12(1):e0168840. PMC5218554, F9
Possible Homo sapiens genes, matched automatically to the figure's text: WNT3A, LRP6, GSK3B, APC

Caption: Wnt signaling is activated by binding of the Wnt3a ligand to its receptor, Fz, and to its co-receptor, LRP6. This interaction activates Dvl, which causes the dissociation of the destruction complex, which includes Axin, APC, and GSK-3β. This dissociation prevents the proteasomal degradation of β-catenin, thereby inducing its cytoplasmic accumulation and eventual translocation to the nucleus, where it regulates the expression of Wnt target genes. This pathway is known as Wnt/β-catenin signaling. However, Wnt can also act through another signaling mediator, GSK-3β, which has functions that are independent of β-catenin and thus of Wnt target gene transcription []. The activation of Wnt signaling triggers the inhibitory phosphorylation of GSK-3β at serine 9 in the cytosol. In our proposed model, the inhibited GSK-3β accumulates in mitochondria in response to the activation of Wnt signaling by Wnt3a. Mitochondrial p-GSK3β-S9 then interacts with ANT to inhibit the opening of the mPTP. This interaction has also been correlated with inhibition of the binding between ANT and CypD that is necessary for the conformational shift and opening of the mPTP. GSK-3β activity can also control the detachment or translocation of HKII to the mitochondria. Activation of Wnt signaling increases mitochondrial HKII, probably through the inhibition of GSK-3β activity, thus also favoring the closed conformation of the pore. (Fz: Frizzled; Dvl: Dishevelled; APC: adenomatous polyposis coli; GSK-3β: glycogen synthase kinase-3β; p-GSK3β-S9: GSK-3β phosphorylated at Ser9; ANT: adenine nucleotide translocase; CypD: cyclophilin D; VDAC: voltage-dependent anion channel; HKII: hexokinase II).
